Relations of Homo sapiens PLK3 in PhosphoSitePlus, through Pathway Commons

PLK3 controls phosphorylation of ATF2 [PMID 7535770, 7737129, 7737130, 7824938, 10777545, 10821277 and 64 more]; BCL2L1 [PMID 21840391, 27398719, 28486788]; CALU [PMID 18691976, 19362540, 20068231, 20071362, 21406692, 21712546 and 17 more]; CASP8 [PMID 27325299, 27462786, 28405521, 31475104]; CCNB1 [PMID 11242082, 12447691, 12524548, 18062778, 20117088, 22726437 and 1 more]; CDC25A [PMID 18167338, 20348946]; CDC25C [PMID 11897663, 14968113, 18062778, 21712546, 32637030]; CHEK2 [PMID 12242661, 16481012, 17918214]; HIF1A [PMID 20889502, 21712546]; HSP90AB1 [PMID 18669648, 21983960, 22824801, 22828320, 23749302, 24667141 and 4 more]; JUN [PMID 1496019, 1922387, 7737130, 7744008, 8072547, 8137421 and 143 more]; NPM1 [PMID 15190079, 15358159, 16944950, 19276368, 19413330, 19651622 and 25 more]; OCLN [PMID 27185880]; PTEN [PMID 10866658, 11035045, 12297295, 16107342, 17565999, 19629644 and 9 more]; SNCA [PMID 10617630, 10852916, 11813001, 12505616, 14579119, 14645218 and 84 more]; SNCB [PMID 19889641]; TOP2A [PMID 7499337, 8939955, 11699638, 17081983, 18062778, 18452278 and 11 more]; TP53 [PMID 8327466, 10202145, 10570149, 10656795, 10673500, 10673501 and 108 more]; VRK1 [PMID 17617371, 19103756, 20068231, 21712546, 23186163, 23749302 and 1 more]; YWHAE [PMID 20815410, 21983960, 22828320, 25814448].